c-Myc regulates the rate limiting steps at the entry into glycolysis
Kinetic profiling of the c-Myc transcriptome and bioinformatic analysis of repressed gene promoters. Chui-Sun Yap, et al. Cell Cycle. 2011 Jul 1;10(13):2184-2196. PMC3154366, Figure 4

c-Myc regulates the rate limiting steps at the entry into glycolysis. Both (A) glycolysis and (B) the TCA cycle were not significantly enriched in the functional classification analyses. However, although there were more downregulated genes in the glycolysis pathway, the two upregulated genes, hexokinase 2 (Hk2) and phosphofructokinase, platelet (Pfkp), encoded genes that catalyzed the rate-limiting steps in the pathway. Hence it is likely that glycolysis is upregulated upon c-Myc induction. In contrast, the two rate-limiting steps affecting the TCA cycle, catalyzed by the pyruvate dehydogenases (Pdh) and citrate synthase (Cs), were not regulated. These results suggested that there is an increase in glycolysis despite aerobic conditions, i.e., the Warburg effect. The dashed line in (A) marks a break in the image where several steps of the glycolytic pathway were omitted for clarity. The Figures were generated using the Cytoscape software, version 2.6.0.

Candidate Homo sapiens genes, from OCR of the figure and alias matching: GALM, HK1, HK2, HK3, GCK, GPI, PGM1, PGM3, PFKP, PFKM, PFKL, FBP1, FBP2, ALDOA, ALDOB, ALDOC
